Glycolysis / Gluconeogenesis in Arabidopsis thaliana
Subsystem of Published model iRS1597, a genome-scale metabolic model of Arabidopsis thaliana. It holds 22 reactions and 44 genes.
The model file names no subsystems; reactions are grouped by the subsystem or pathway that their identifiers have in BiGG, VMH, KEGG or MetaCyc, so a group may be only a fragment of its pathway.

reaction | equation | compartment | EC | gene rule | PMID
R00658_c: 2-phospho-D-glycerate hydro-lyase (phosphoenolpyruvate-forming) | H2O + Phosphoenolpyruvate <=> 2-Phospho-D-glycerate | cytoplasm | - | ENO1 [AT1G74030] or LOS2 [AT2G36530] or ENO1 [AT1G74030] or LOS2 [AT2G36530] | -
R00703_c: (S)-Lactate:NAD+ oxidoreductase | NADH + Pyruvate + H+ <=> NAD+ + (S)-Lactate | cytoplasm | - | AT4G17260 | -
R00711_c: Acetaldehyde:NADP+ oxidoreductase | NADPH + Acetate + 2 H+ <=> H2O + NADP+ + Acetaldehyde | cytoplasm | - | - | -
R00754_c: Ethanol:NAD+ oxidoreductase | NADH + H+ + Acetaldehyde <=> NAD+ + Ethanol | cytoplasm | - | - | -
R00959_c: alpha-D-Glucose 1-phosphate 1,6-phosphomutase | alpha-D-Glucose 6-phosphate <=> D-Glucose 1-phosphate | cytoplasm | - | - | -
R01061_c: D-glyceraldehyde-3-phosphate:NAD+ oxidoreductase (phosphorylating) | NADH + H+ + 3-Phospho-D-glyceroyl phosphate <=> NAD+ + Orthophosphate + D-Glyceraldehyde 3-phosphate | cytoplasm | - | GAPC2 [AT1G13440] and GAPCP-1 [AT1G79530] and GAPC1 [AT3G04120] | -
R01070_c: beta-D-fructose-1,6-bisphosphate D-glyceraldehyde-3-phosphate-lyase | beta-D-Fructose 1,6-bisphosphate <=> Glycerone phosphate + D-Glyceraldehyde 3-phosphate | cytoplasm | - | (FBA6 [AT2G36460] and FBA8 [AT3G52930] and FBA5 [AT4G26530] and FBA4 [AT5G03690]) or FBA7 [AT4G26520] | -
R01512_c: ATP:3-phospho-D-glycerate 1-phosphotransferase | ADP + H+ + 3-Phospho-D-glyceroyl phosphate <=> ATP + 3-Phospho-D-glycerate | cytoplasm | - | PGK [AT1G79550] and PGK1 [AT3G12780] | -
R01518_p: 2-Phospho-D-glycerate 2,3-phosphomutase | 3-Phospho-D-glycerate <=> 2-Phospho-D-glycerate | plastid | - | AT3G50520 | -
R01602_c: D-Glucose 1-epimerase | beta-D-Glucose <=> alpha-D-Glucose | cytoplasm | - | AT3G17940 and AT3G47800 and AT5G15140 | -
R02569_c: acetyl-CoA:enzyme N6-(dihydrolipoyl)lysine S-acetyltransferase | CoA + [Dihydrolipoyllysine-residue acetyltransferase] <=> Acetyl-CoA + Enzyme N6-(dihydrolipoyl)lysine | cytoplasm | - | EMB3003 [AT1G34430] | -
R02739_p: alpha-D-Glucose 6-phosphate ketol-isomerase | beta-D-Glucose 6-phosphate <=> alpha-D-Glucose 6-phosphate | plastid | - | - | -
R00959_p: alpha-D-Glucose 1-phosphate 1,6-phosphomutase | alpha-D-Glucose 6-phosphate <=> D-Glucose 1-phosphate | plastid | - | - | -
R02740_p: alpha-D-Glucose 6-phosphate ketol-isomerase | beta-D-Fructose 6-phosphate <=> alpha-D-Glucose 6-phosphate | plastid | - | PGI1 [AT4G24620] and AT5G42740 | -
R03270_c: 2-(alpha-Hydroxyethyl)thiamine diphosphate:lipoamide | Thiamin diphosphate + [Dihydrolipoyllysine-residue acetyltransferase] => 2-(alpha-Hydroxyethyl)thiamine diphosphate + Enzyme N6-(lipoyl)lysine | cytoplasm | - | (PDH-E1 ALPHA [AT1G01090] and E1 ALPHA [AT1G59900]) and (PDH-E1 BETA [AT1G30120] and AT2G34590) | -
R04779_c: ATP:D-fructose-6-phosphate 1-phosphotransferase | ADP + 2 H+ + beta-D-Fructose 1,6-bisphosphate => ATP + beta-D-Fructose 6-phosphate | cytoplasm | - | PFK3 [AT4G26270] or PFK6 [AT4G32840] or PFK7 [AT5G56630] or PFK4 [AT5G61580] | -
R04779_p: ATP:D-fructose-6-phosphate 1-phosphotransferase | ADP + 2 H+ + beta-D-Fructose 1,6-bisphosphate => ATP + beta-D-Fructose 6-phosphate | plastid | - | PFK5 [AT2G22480] or PFK1 [AT4G29220] or PFK6 [AT4G32840] or PFK7 [AT5G56630] or PFK4 [AT5G61580] | -
R04780_c: beta-D-Fructose 1,6-bisphosphate 1-phosphohydrolase | H2O + beta-D-Fructose 1,6-bisphosphate => Orthophosphate + beta-D-Fructose 6-phosphate | cytoplasm | - | FBP [AT1G43670] | -
R04780_p: beta-D-Fructose 1,6-bisphosphate 1-phosphohydrolase | H2O + beta-D-Fructose 1,6-bisphosphate => Orthophosphate + beta-D-Fructose 6-phosphate | plastid | - | HCEF1 [AT3G54050] | -
R07618_m: enzyme N6-(dihydrolipoyl)lysine:NAD+ oxidoreductase | NADH + H+ + Enzyme N6-(lipoyl)lysine <=> NAD+ + Enzyme N6-(dihydrolipoyl)lysine | mitochondrion | - | ((mtLPD1 [AT1G48030] or mtLPD2 [AT3G17240]) or (LPD1 [AT3G16950] or AT4G16155)) or (EMB3003 [AT1G34430] or (AT1G54220 and AT3G13930 and LTA3 [AT3G52200])) | -
R01070_p: beta-D-fructose-1,6-bisphosphate D-glyceraldehyde-3-phosphate-lyase | beta-D-Fructose 1,6-bisphosphate <=> Glycerone phosphate + D-Glyceraldehyde 3-phosphate | plastid | - | PDE345 [AT2G01140] or FBA1 [AT2G21330] or (FBA6 [AT2G36460] and FBA8 [AT3G52930] and FBA2 [AT4G38970] and FBA4 [AT5G03690]) or FBA7 [AT4G26520] | -
R01015_p: D-glyceraldehyde-3-phosphate aldose-ketose-isomerase | Glycerone phosphate <=> D-Glyceraldehyde 3-phosphate | plastid | - | TIM [AT2G21170] and TPI [AT3G55440] and TIM [AT2G21170] and TPI [AT3G55440] | -

Genes: ENO1, LOS2, AT4G17260, TIM, TPI, GAPC2, GAPCP-1, GAPC1, PGK, PGK1, AT3G50520, AT3G17940, AT3G47800, AT5G15140, EMB3003, PGI1, AT5G42740, PDH-E1 ALPHA, E1 ALPHA, PDH-E1 BETA, AT2G34590, PFK3, PFK6, PFK7, PFK4, PFK5, PFK1, FBP, HCEF1, mtLPD1, mtLPD2, LPD1, AT4G16155, AT1G54220, AT3G13930, LTA3, FBA6, FBA8, FBA5, FBA4, FBA7, PDE345, FBA1, FBA2